Streptococcus pneumoniae, S. pyogenes and S. agalactiae membrane phospholipid remodelling in response to human serum
Streptococcus pneumoniae, S. pyogenes and S. agalactiae membrane phospholipid remodelling in response to human serum. Luke R. Joyce, et al. Microbiology (Reading). 2021;167(5):001048. PMC8290102, F1

Glycolipid and phospholipid biosynthesis pathways in S. pneumoniae , GAS and GBS. Genes of known or predicted function in each pathway are indicated. Lipids and substrates in black are common to all three species, in green are specific to S. pneumoniae (Spn), in red are specific to GBS, in blue are present in S. pneumoniae and GAS, and in purple are present in both GAS and GBS. DAG, diacylglycerol; Glc2-DAG, diglucosyl-DAG; Gal-Glc-DAG, galactosyl-glucosyl-DAG; Lys-Glc-DAG, lysyl-glucosyl-DAG; PA, phosphatidic acid; CDP-DAG, cytidine diphosphate-DAG; PGP, PG-3-phosphate; PG, phosphatidylglycerol; Lys-PG, lysyl-phosphatidylglycerol; CL, cardiolipin; GPC, glycerophosphocholine; lysoPC, lyso-phosphatidylcholine; PC, phosphatidylcholine; Lyso-pPC, lyso-plasmanyl-PC; pPC, plasmanyl-PC. ‘*’ denotes genes identified by blastp and ‘?’ denotes unidentified genes. It is currently unknown whether GBS scavenge lyso-pPC or pPC from human serum or if it is de novo synthesized from PC. This figure combines lipids and genes described in the literature [] and detected lipids from .

Possible Homo sapiens genes, matched automatically to the figure's text: SPN, PGP, C1S, PC
